sox11a (ZFIN:ZDB-GENE-980526-395)
GO-CAM causal activity model. Organism: Danio rerio.

Annotated activities:
- sox11a acts causally upstream of or within retinal rod cell development [genetic interaction: PMID 25010521]
- sox11a acts causally upstream of or within lens development in camera-type eye [genetic interaction: PMID 25557621]
- sox11a acts causally upstream of or within camera-type eye morphogenesis [genetic interaction: PMID 25010521]
- sox11a acts causally upstream of or within brain development [mutant phenotype: PMID 24886874]
- sox11a acts causally upstream of or within negative regulation of smoothened signaling pathway [genetic interaction: PMID 25010521]
- sox11a acts causally upstream of or within closure of optic fissure [genetic interaction: PMID 25557621]